MNXR157960: Glycosyltransferase reactions group O:67: galactosyltransferase, galactofuranosyltransferase onto Und P carrier

Reaction: Undecaprenyl-galactose-(beta1->3)-galactofuranose-(alpha1->3) + 2 UDP = UDP-alpha-D-galactofuranose + UDP-alpha-D-galactose + Undecaprenyl-diphosphate-galactose
Not balanced or not checked.
Compounds:
- Undecaprenyl-galactose-(beta1->3)-galactofuranose-(alpha1->3) (MNXM1094355; biggM:udcdpgal_b1_3_galf_a1_3_gal)
- UDP (MNXM1102128; chebi:58223), C9H11N2O12P2, charge -3, SMILES O=C1C=CN([C@@H]2O[C@H](COP(=O)([O-])OP(=O)([O-])[O-])[C@@H](O)[C@H]2O)C(=O)N1
- UDP-alpha-D-galactofuranose (MNXM1102185; chebi:66915), C15H22N2O17P2, charge -2, SMILES O=C1C=CN([C@@H]2O[C@H](COP(=O)([O-])OP(=O)([O-])O[C@H]3O[C@@H]([C@H](O)CO)[C@H](O)[C@H]3O)[C@@H](O)[C@H]2O)C(=O)N1
- UDP-alpha-D-galactose (MNXM1104754; chebi:66914), C15H22N2O17P2, charge -2, SMILES O=C1C=CN([C@@H]2O[C@H](COP(=O)([O-])OP(=O)([O-])O[C@H]3O[C@H](CO)[C@H](O)[C@H](O)[C@H]3O)[C@@H](O)[C@H]2O)C(=O)N1
- Undecaprenyl-diphosphate-galactose (MNXM147330; biggM:udcdpgal)

The same reaction in each source database:
- BiGG GTLOA67I (Glycosyltransferase reactions group O:67: galactosyltransferase, galactofuranosyltransferase onto Und P carrier): 2 UDP C9H11N2O12P2 + Undecaprenyl-galactose-(beta1->3)-galactofuranose-(alpha1->3) = UDPgalactose + UDP-D-galacto-1,4-furanose + Undecaprenyl-diphosphate-galactose
